MNXR111024: sulfur:oxygen oxidoreductase (hydrogen-sulfide- and sulfite-forming)

Reaction: 4 sulfur (MNXM1107418) + O2 (MNXM735438) + 4 H2O (WATER) = 2 hydrogen sulfide (MNXM1366460) + 6 H(+) (MNXM1) + 2 sulfite (MNXM726339)
Mass and charge balanced.
Compounds:
- sulfur (MNXM1107418; chebi:26833), S, charge 0, SMILES S
- O2 (MNXM735438; chebi:15379), O2, charge 0, SMILES O=O
- H2O (WATER; mnx:WATER), H2O, charge 0, SMILES [H]O[H]
- hydrogen sulfide (MNXM1366460; chebi:29919), HS, charge -1, SMILES [H][S-]
- H(+) (MNXM1; mnx:PROTON), H, charge 1, SMILES [H+]
- sulfite (MNXM726339; chebi:17359), O3S, charge -2, SMILES O=S([O-])[O-]
EC numbers: 1.13.11.55 (sulfur oxygenase/reductase)

The same reaction in each source database:
- KEGG R07365 (sulfur:oxygen oxidoreductase (hydrogen-sulfide- and sulfite-forming)): 4 Sulfur + 4 H2O + Oxygen <=> 2 Hydrogen sulfide + 2 Sulfite
- MetaCyc 1.13.11.55-RXN: 4 sulfur(0) + 4 H2O + dioxygen => 2 hydrogen sulfide + 2 sulfite + 4 H+
- Rhea 13957: 4 sulfur + O2 + 4 H2O = 2 hydrogen sulfide + 2 sulfite + 6 H(+)
- ModelSEED rxn05093 (sulfur:oxygen oxidoreductase (hydrogen-sulfide- and sulfite-forming); R07365): 4 H2O + O2 + 4 S = 4 H+ + 2 Sulfite + 2 H2S
